enviPath rule bt0027-3456: primary Amide > Carboxylate

SMIRKS Representation
[#6:5]-[#6:1]([#7;AH2])=[O:4]>>[#6:5]-[#6:1](-[#8-])=[O:4]
Reactant SMARTS
[#6:5]-[#6:1]([#7;AH2])=[O:4]
Reactant Filter SMARTS
Product SMARTS
[#6:5]-[#6:1](-[#8-])=[O:4]
Product Filter SMARTS
Included in Composite Rules
bt0027
Scenarios
Reactions
Eawag BBD reaction r0084 Eawag BBD reaction r0375 Eawag BBD reaction r0545 Eawag BBD reaction r0700 Eawag BBD reaction r1346 Eawag BBD reaction r1440 Eawag BBD reaction r1586 Eawag BBD reaction r1605 Eawag BBD reaction r1826
Pathways
Acrylonitrile Atenolol Benzonitrile Bromoxynil (an/aerobic) Dichlobenil Isoniazid Thioacetamide Z-Phenylacetaldoxime
